3,5,7,9,11,13,15-Heptaoxo-hexadecanoyl-[acp] <=> 7,9,12-Octaketide intermediate 1
KEGG reaction R09259

## Equation
3,5,7,9,11,13,15-Heptaoxo-hexadecanoyl-[acp] <=> 7,9,12-Octaketide intermediate 1

## Compounds
* 3,5,7,9,11,13,15-Heptaoxo-hexadecanoyl-[acp] (C12348, C16H17O8SR)
* 7,9,12-Octaketide intermediate 1 (C18327, C16H17O8SR)

## Substrate-product pairs
* 3,5,7,9,11,13,15-Heptaoxo-hexadecanoyl-[acp] / 7,9,12-Octaketide intermediate 1 (RC02545)

## Pathways
* Biosynthesis of type II polyketide backbone (map01056)
* Metabolic pathways (map01100)
* Biosynthesis of secondary metabolites (map01110)

## Modules
* Type II polyketide backbone biosynthesis, acyl-CoA + malonyl-CoA => polyketide (M00778)

## Orthologs
* minimal PKS ketosynthase (KS/KS alpha) (actI1, oxyA, K05551)
* minimal PKS chain-length factor (CLF/KS beta) (actI2, oxyB, K05552)
* minimal PKS acyl carrier protein (actI3, oxyC, K05553)

## References
* Keatinge-Clay AT et al. An antibiotic factory caught in action. Nat Struct Mol Biol 11:888-93 (2004) PMID:15286722
